OR4L1: pathway-derived functional interactions
Reactome functional interaction network. Organism: Homo sapiens.

- OR4L1 is functionally linked, without direction, to [same complex, shared input] GNAL, GNB1, GNG13.